Biosynthesis of amicoumacins D, amicoumacins E, lipoamides D, lipoamides E and 1 more in Bacillus  subtilis  fmb60 (part 5 of 10)

Organism: Bacillus  subtilis  fmb60 (NCBI taxon 1423)
Biosynthetic class: NRPS, Type I; PKS, Type I
Locus: LYMC01000002.1. Evidence linking the locus to the compound: Heterologous expression [doi:10.3390/molecules26071892, PMID 33810551]
Annotation: completeness complete, quality high, entry pending.

The predicted BGCs had seq. similarity with the BGC of B. subtilis subsp. inaquosorum KCTC 13,429 (91%) and the biosynthetic genes of xenocoumcin (28%). GenBank = OEI73253.1 - OEI73267.1

Compounds
- amicoumacins D: C21H28N2O7, 420.1900 Da; SMILES O=C1OC(C(CC(C)C)NC(C(C(C(CC2)NC2=O)O)O)=O)CC3=C1C(O)=CC=C3; structure evidence: NMR [doi:10.3390/molecules26071892]
- amicoumacins E: C26H34N2O9, 518.2300 Da; SMILES O=C1OC(C(CC(C)C)NC(C(C(C2NC(C)C(OC(C)=O)(C)C23)OC3=O)O)=O)CC4=C1C(O)=CC=C4; structure evidence: NMR [doi:10.3390/molecules26071892]
- lipoamides D: C17H32N2O4, 328.2400 Da; SMILES OC(C(CC(N)=O)NC(CCCCCCCCC(C)CC)=O)=O; structure evidence: NMR [doi:10.3390/molecules26071892]
- lipoamides E: C16H30N2O4, 314.2200 Da; SMILES OC(C(CC(N)=O)NC(CCCCCCCC(C)CC)=O)=O; structure evidence: NMR [doi:10.3390/molecules26071892]
- lipoamides F: C18H34N2O4, 342.2500 Da; SMILES OC(C(CC(N)=O)NC(CCCCCCCCCC(C)CC)=O)=O; structure evidence: NMR [doi:10.3390/molecules26071892]

- BG616_08330 (OEI76621.1): flagellar assembly protein FliH
- BG616_08335 (OEI74216.1): flagellar protein export ATPase FliI
- BG616_08340 (OEI74217.1): flagellar export protein FliJ
- BG616_08345 (OEI74218.1): hypothetical protein
- BG616_08350 (OEI74219.1): flagellar hook-length control protein
- BG616_08355 (OEI74220.1): flagellar hook assembly protein FlgD
- BG616_08360 (OEI74221.1): flagellar basal-body rod protein FlgF
- BG616_08365 (OEI74222.1): hypothetical protein
- BG616_08370 (OEI74223.1): flagellar basal body-associated protein FliL
- BG616_08375 (OEI74224.1): flagellar motor switch protein FliM
- BG616_08380 (OEI74225.1): flagellar motor switch phosphatase FliY
- BG616_08385 (OEI74226.1): two-component system response regulator. predicted role: regulatory
- BG616_08390 (OEI74227.1): flagella biosynthesis protein FliZ
- BG616_08395 (OEI74228.1): flagellar biosynthetic protein FliP
- BG616_08400 (OEI74229.1): EscS/YscS/HrcS family type III secretion system export apparatus protein
- BG616_08405 (OEI74230.1): flagellar biosynthetic protein FliR
- BG616_08410 (OEI74231.1): flagellar biosynthesis protein FlhB
- BG616_08415 (OEI74232.1): flagellar biosynthesis protein FlhA
- BG616_08420 (OEI74233.1): flagellar biosynthesis protein FlhF
- BG616_08425 (OEI74234.1): flagellum site-determining protein YlxH. predicted role: other
- BG616_08430 (OEI74235.1): chemotaxis response regulator protein-glutamate methylesterase. predicted role: regulatory
- BG616_08435 (OEI74236.1): chemotaxis protein CheA
- BG616_08440 (OEI74237.1): chemotaxis protein CheW. predicted role: regulatory
- BG616_08445 (OEI74238.1): CheY-P-specific phosphatase CheC
- BG616_08450 (OEI74239.1): chemotaxis protein CheD
- BG616_08455 (OEI74240.1): RNA polymerase subunit sigma
- BG616_08460 (OEI74241.1): Swarming motility protein SwrB
- BG616_08465 (OEI74242.1): 30S ribosomal protein S2
- BG616_08470 (OEI74243.1): translation elongation factor Ts
- BG616_08475 (OEI74244.1): UMP kinase
- BG616_08480 (OEI74245.1): ribosome recycling factor
- BG616_08485 (OEI74246.1): isoprenyl transferase
- BG616_08490 (OEI74247.1): phosphatidate cytidylyltransferase
- BG616_08495 (OEI74248.1): 1-deoxy-D-xylulose-5-phosphate reductoisomerase
- BG616_08500 (OEI74249.1): RIP metalloprotease RseP. predicted role: biosynthetic, additional; domains Peptidase_M50
- BG616_08505 (OEI74250.1): proline--tRNA ligase. predicted role: other
- polC (BG616_08510, OEI74251.1): PolC-type DNA polymerase III. predicted role: other
- BG616_08515 (OEI74252.1): ribosome maturation factor RimP
- nusA (BG616_08520, OEI74253.1): transcription termination/antitermination protein NusA
- BG616_08525 (OEI74254.1): hypothetical protein
- BG616_08530 (OEI74255.1): 50S ribosomal protein L7
- BG616_08535 (OEI74256.1): translation initiation factor IF-2. predicted role: biosynthetic, additional
- BG616_08540 (OEI74257.1): hypothetical protein
- BG616_08545 (OEI74258.1): ribosome-binding factor A
- BG616_08550 (OEI74259.1): tRNA pseudouridine(55) synthase TruB
- BG616_08555 (OEI74260.1): riboflavin biosynthesis protein RibF. predicted role: biosynthetic, additional; domains CTP_transf_like
- BG616_08560 (OEI74261.1): 30S ribosomal protein S15
- BG616_08565 (OEI74262.1): polyribonucleotide nucleotidyltransferase
- BG616_08570 (OEI74263.1): hypothetical protein. predicted role: biosynthetic, additional
- BG616_08575 (OEI74264.1): zinc protease. predicted role: biosynthetic, additional; domains Peptidase_M16, Peptidase_M16_C
- BG616_08580 (OEI74265.1): hypothetical protein
- BG616_08585 (OEI74266.1): hypothetical protein
- BG616_08590 (OEI74267.1): dipicolinic acid synthetase subunit A. predicted role: biosynthetic, additional; domains 2-Hacid_dh_C
- BG616_08595 (OEI74268.1): dipicolinate synthase subunit B. predicted role: biosynthetic, additional; domains Flavoprotein
- BG616_08600 (OEI74269.1): aspartate-semialdehyde dehydrogenase. predicted role: biosynthetic, additional
- BG616_08605 (OEI74270.1): aspartate kinase
- BG616_08610 (OEI74271.1): 4-hydroxy-tetrahydrodipicolinate synthase
- BG616_08615 (OEI74272.1): Zn-dependent hydrolase
- BG616_08620 (OEI74273.1): translocation-enhancing protein TepA
- BG616_08625 (OEI74274.1): hypothetical protein
- BG616_08630 (OEI74275.1): cell division protein FtsK
- BG616_08635 (OEI74276.1): GntR family transcriptional regulator. predicted role: regulatory
- BG616_08640 (OEI74277.1): MFS transporter. predicted role: transport
- BG616_08645 (OEI74278.1): zinc protease. predicted role: biosynthetic, additional; domains Peptidase_M16_C
- BG616_08650 (OEI74279.1): zinc protease. predicted role: biosynthetic, additional; domains Peptidase_M16, Peptidase_M16_C
- fabG (BG616_08655, OEI74280.1): 3-oxoacyl-ACP reductase. predicted role: biosynthetic, additional; domain order PKS_KR
- BG616_08660 (OEI74281.1): hypothetical protein
- BG616_08665 (OEI74282.1): hypothetical protein
- BG616_08670 (OEI74283.1): hypothetical protein
- BG616_08675 (OEI74284.1): CDP-diacylglycerol--glycerol-3-phosphate 3-phosphatidyltransferase
- BG616_08680 (OEI74285.1): competence/damage-inducible protein A
- BG616_08685 (OEI74286.1): recombinase RecA
- BG616_08690 (OEI74287.1): penicillin-binding protein. predicted role: biosynthetic, additional
- BG616_08695 (OEI74288.1): ribonuclease Y
- BG616_08700 (OEI74289.1): metallophosphoesterase
- BG616_08705 (OEI74290.1): stage V sporulation protein S
- BG616_08710 (OEI74291.1): L-threonine 3-dehydrogenase. predicted role: biosynthetic, additional; domain order PKS_ER
- BG616_08715 (OEI74292.1): 8-amino-7-oxononanoate synthase. predicted role: biosynthetic, additional; domain order Aminotran_1_2
- BG616_08720 (OEI74293.1): tRNA (N6-isopentenyl adenosine(37)-C2)-methylthiotransferase MiaB. predicted role: biosynthetic, additional; domains PF04055
- BG616_08725 (OEI74294.1): hypothetical protein
- BG616_08730 (OEI74295.1): spore coat protein
- BG616_08735 (OEI74296.1): DNA mismatch repair protein MutS
- BG616_08740 (OEI74297.1): DNA mismatch repair protein MutL
- BG616_08745 (OEI74298.1): hypothetical protein
- BG616_08750 (OEI74299.1): hypothetical protein
- BG616_08755: hypothetical protein
- BG616_08760 (OEI74300.1): sporulation protein YjcZ
- BG616_08765 (OEI74301.1): hypothetical protein
- BG616_08770: hypothetical protein
- BG616_08775 (OEI74302.1): hypothetical protein
- BG616_08780 (OEI74303.1): TetR family transcriptional regulator. predicted role: regulatory
- BG616_08785 (OEI74304.1): hypothetical protein
- BG616_08790 (OEI74305.1): hypothetical protein
- BG616_08795 (OEI74306.1): serine protease. predicted role: biosynthetic, additional; domains Peptidase_S8
- BG616_08800 (OEI74307.1): hypothetical protein
- BG616_08805 (OEI74308.1): hypothetical protein
- BG616_08810 (OEI74309.1): hypothetical protein
- BG616_08815 (OEI74310.1): multidrug transporter
- BG616_08820 (OEI76622.1): multidrug transporter
- BG616_08825 (OEI74311.1): hypothetical protein
- BG616_08830 (OEI74312.1): hypothetical protein
- BG616_08835 (OEI74313.1): tRNA (adenosine(37)-N6)-dimethylallyltransferase MiaA
- BG616_08840 (OEI74314.1): RNA chaperone Hfq
- BG616_08845 (OEI74315.1): hypothetical protein
- BG616_08850 (OEI74316.1): hypothetical protein
- BG616_08855 (OEI74317.1): ribonucleotide reductase assembly protein NrdI
- BG616_08860 (OEI74318.1): ribonucleotide-diphosphate reductase subunit alpha
- BG616_08865 (OEI74319.1): class 1b ribonucleoside-diphosphate reductase subunit beta
- BG616_08870 (OEI74320.1): hypothetical protein
- BG616_08875 (OEI74321.1): N-acetylmuramoyl-L-alanine amidase
- BG616_08880 (OEI74322.1): hypothetical protein
- BG616_08885: stage V sporulation protein K
- BG616_08890 (OEI74323.1): hypothetical protein
- BG616_08895: GTPase HflX
- BG616_08900 (OEI74324.1): hypothetical protein
- BG616_08905 (OEI74325.1): MerR family transcriptional regulator
- BG616_08910 (OEI74326.1): type I glutamate--ammonia ligase
- BG616_08915 (OEI74327.1): hypothetical protein
- BG616_08920 (OEI74328.1): hypothetical protein
- BG616_08925 (OEI74329.1): hypothetical protein
- BG616_08930 (OEI74330.1): hypothetical protein
- BG616_08935 (OEI74331.1): hypothetical protein
- BG616_08940 (OEI74332.1): hypothetical protein
- BG616_08945 (OEI74333.1): hypothetical protein
- BG616_08950: UV damage repair protein UvrX
- BG616_08955 (OEI74334.1): hypothetical protein
- BG616_08960 (OEI74335.1): aspartate phosphatase
- BG616_08965: hypothetical protein
- BG616_08970 (OEI74336.1): GNAT family N-acetyltransferase. predicted role: biosynthetic, additional
- BG616_08975 (OEI74337.1): hypothetical protein
- BG616_08980 (OEI74338.1): hypothetical protein
- BG616_08985 (OEI74339.1): hypothetical protein
- BG616_08990 (OEI76623.1): MFS transporter
- BG616_08995 (OEI74340.1): beta-xylosidase
- BG616_09000 (OEI74341.1): XylR family transcriptional regulator. predicted role: other
- BG616_09005 (OEI74342.1): xylose isomerase
- BG616_09010 (OEI74343.1): xylulokinase. predicted role: biosynthetic, additional
- BG616_09015 (OEI74344.1): 1,4-beta-xylanase
- BG616_09020 (OEI74345.1): endonuclease
- BG616_09025 (OEI74346.1): MFS transporter. predicted role: transport
- BG616_09030 (OEI74347.1): alanine racemase
- BG616_09035: hypothetical protein
- BG616_09040 (OEI74348.1): deoxyuridine 5'-triphosphate nucleotidohydrolase
- BG616_09045: hypothetical protein
- BG616_09050 (OEI74349.1): thymidylate synthase
- BG616_09055 (OEI74350.1): hypothetical protein
- BG616_09060 (OEI74351.1): hypothetical protein
- BG616_09065 (OEI74352.1): hypothetical protein
- BG616_09070 (OEI74353.1): hypothetical protein
- BG616_09075 (OEI74354.1): spore coat protein C
- BG616_09080 (OEI74355.1): preprotein translocase subunit TatA
- BG616_09085 (OEI74356.1): hypothetical protein
- BG616_09090 (OEI74357.1): hypothetical protein. domain order Polyketide_cyc2
- BG616_09095 (OEI74358.1): hypothetical protein
- BG616_09100 (OEI74359.1): hypothetical protein
- BG616_09105: hypothetical protein
- BG616_09110 (OEI74360.1): hypothetical protein
- BG616_09115 (OEI74361.1): hypothetical protein
- BG616_09120 (OEI74362.1): hypothetical protein
- BG616_09125 (OEI74363.1): hypothetical protein
- BG616_09130 (OEI74364.1): fosfomycin resistance protein FosB
- BG616_09135: hypothetical protein
- BG616_09140 (OEI74365.1): repressor LexA
- BG616_09145 (OEI74366.1): peptidoglycan-binding protein
- BG616_09150 (OEI74367.1): resolvase
- BG616_09155 (OEI74368.1): hypothetical protein
- BG616_09160 (OEI74369.1): transketolase. predicted role: biosynthetic, additional
- BG616_09165 (OEI74370.1): sporulation inhibitor of replication protein SirA
- BG616_09170 (OEI74371.1): hypothetical protein
- BG616_09175 (OEI74372.1): Spo0E family sporulation regulatory protein-aspartic acid phosphatase
- BG616_09180 (OEI74373.1): cytochrome C biogenesis protein CcdA
- BG616_09185 (OEI74374.1): two-component system response regulator. predicted role: regulatory
- BG616_09190 (OEI74375.1): hypothetical protein
- BG616_09195 (OEI74376.1): hypothetical protein
- BG616_09200 (OEI74377.1): spore coat protein
- BG616_09205 (OEI74378.1): acid-soluble spore protein P
- BG616_09210 (OEI76624.1): small acid-soluble spore protein O
- BG616_09215 (OEI74379.1): aconitate hydratase 1
- BG616_09220 (OEI74380.1): thiol:disulfide interchange protein. predicted role: other
- BG616_09225 (OEI76625.1): Fur-regulated basic protein B
- BG616_09230 (OEI74381.1): acid-soluble spore protein N
- BG616_09235 (OEI74382.1): small acid-soluble spore protein Tlp
- BG616_09240 (OEI74383.1): hypothetical protein
- BG616_09245 (OEI74384.1): hypothetical protein
- BG616_09250 (OEI74385.1): hypothetical protein
- BG616_09255 (OEI74386.1): glycerol-3-phosphate acyltransferase
- BG616_09260 (OEI74387.1): CoA-binding protein
- BG616_09265 (OEI74388.1): DNA topoisomerase IV subunit B
- BG616_09270 (OEI74389.1): DNA gyrase subunit A
- BG616_09275 (OEI74390.1): hypothetical protein
- BG616_09280 (OEI74391.1): hypothetical protein
- BG616_09285 (OEI74392.1): sodium:alanine symporter. predicted role: biosynthetic, additional
- BG616_09290 (OEI74393.1): endoglucanase
- BG616_09295 (OEI74394.1): hypothetical protein
- BG616_09300 (OEI74395.1): glucuronoxylanase
- BG616_09305 (OEI74396.1): arabinoxylan arabinofuranohydrolase
- BG616_09310 (OEI74397.1): hypothetical protein
- BG616_09315 (OEI74398.1): UTP--glucose-1-phosphate uridylyltransferase. predicted role: biosynthetic, additional; domains NTP_transf_3, Glycos_transf_2
- BG616_09320 (OEI74399.1): hypothetical protein. predicted role: other
- BG616_09325 (OEI74400.1): oligoribonuclease
- BG616_09330 (OEI74401.1): carboxylase. predicted role: biosynthetic, additional
- BG616_09335 (OEI74402.1): enoyl-CoA hydratase. predicted role: biosynthetic, additional; domain order ECH
- BG616_09340 (OEI74403.1): hydroxymethylglutaryl-CoA lyase. predicted role: biosynthetic; domains HMGL-like
- BG616_09345 (OEI74404.1): acetyl-CoA carboxylase biotin carboxyl carrier protein subunit
- BG616_09350 (OEI74405.1): biotin carboxylase. predicted role: biosynthetic, additional; domains ATP-grasp_3, ATP-grasp, Dala_Dala_lig_C, RimK
- BG616_09355 (OEI74406.1): AMP-binding protein. predicted role: biosynthetic; domain order AMP-binding
- BG616_09360 (OEI74407.1): acyl-CoA dehydrogenase. predicted role: biosynthetic, additional; domains Acyl-CoA_dh_N, Acyl-CoA_dh_M, Acyl-CoA_dh_1
- BG616_09365: hypothetical protein
- BG616_09370: alanine acetyltransferase
- BG616_09375 (OEI74408.1): hypothetical protein
- BG616_09380 (OEI74409.1): hypothetical protein
- BG616_09385 (OEI74410.1): non-ribosomal peptide synthase. predicted role: biosynthetic; domain order NRPS-COM_Nterm - Condensation_DCL - AMP-binding - PCP - Thioesterase
- BG616_09390 (OEI74411.1): non-ribosomal peptide synthetase. predicted role: biosynthetic; domain order NRPS-COM_Nterm - Condensation_DCL - AMP-binding - PCP - Condensation_LCL - AMP-binding - PCP - Condensation_LCL - AMP-binding - PCP - Epimerization - TIGR01720
- BG616_09395 (OEI74412.1): non-ribosomal peptide synthetase. predicted role: biosynthetic; domain order NRPS-COM_Nterm - Condensation_DCL - AMP-binding - PCP - Condensation_LCL - AMP-binding - PCP - Epimerization - TIGR01720
- BG616_09400: non-ribosomal peptide synthetase. predicted role: biosynthetic; domain order NRPS-COM_Nterm - Condensation_DCL
- BG616_09405 (OEI76626.1): non-ribosomal peptide synthetase. predicted role: biosynthetic; domain order Condensation_Starter - AMP-binding - PCP - Condensation_LCL - AMP-binding - PCP - Epimerization - TIGR01720
- BG616_09410 (OEI74413.1): D-alanyl-D-alanine carboxypeptidase/D-alanyl-D-alanine-endopeptidase
- BG616_09415 (OEI74414.1): aldose epimerase
- BG616_09420 (OEI74415.1): MATE family efflux transporter. predicted role: transport
- BG616_09425 (OEI74416.1): hypothetical protein
- BG616_09435 (OEI74417.1): integrase. predicted role: other
- BG616_09440 (OEI74418.1): hypothetical protein
- BG616_09445 (OEI74419.1): gamma-glutamyltransferase. predicted role: biosynthetic, additional
- BG616_09450 (OEI74420.1): transcriptional regulator. predicted role: regulatory
- BG616_09455 (OEI74421.1): alcohol dehydrogenase. predicted role: biosynthetic, additional; domain order PKS_ER
- BG616_09460 (OEI74422.1): glutamate synthase. predicted role: biosynthetic, additional; domains Pyr_redox_2
- BG616_09465 (OEI74423.1): glutamate synthase subunit alpha
- BG616_09470 (OEI74424.1): LysR family transcriptional regulator. predicted role: regulatory
- BG616_09475 (OEI74425.1): glutamate 5-kinase
- BG616_09480 (OEI74426.1): pyrroline-5-carboxylate reductase
- BG616_09485 (OEI74427.1): Replication termination protein
- BG616_09490 (OEI74428.1): 3-ketoacyl-ACP reductase. predicted role: biosynthetic, additional; domain order PKS_KR
- BG616_09495 (OEI74429.1): hypothetical protein
- BG616_09500 (OEI74430.1): hypothetical protein
- BG616_09505 (OEI74431.1): GNAT family N-acetyltransferase. predicted role: biosynthetic, additional
- BG616_09510 (OEI74432.1): alpha-ketoglutarate permease. predicted role: transport
- BG616_09515 (OEI74433.1): sugar kinase. predicted role: biosynthetic, additional
- BG616_09520 (OEI74434.1): hydroxyacid dehydrogenase. predicted role: biosynthetic, additional; domains 2-Hacid_dh_C
- BG616_09525 (OEI74435.1): oxidoreductase. predicted role: biosynthetic, additional
- BG616_09530 (OEI74436.1): hypothetical protein
- BG616_09535 (OEI74437.1): hypothetical protein
- BG616_09540 (OEI74438.1): biofilm-forming protein
- BG616_09545 (OEI74439.1): hypothetical protein
- BG616_09550 (OEI74440.1): chemotaxis protein. predicted role: other
- BG616_09555 (OEI74441.1): 4-hydroxyphenylacetate 3-monooxygenase, oxygenase component
- BG616_09560 (OEI74442.1): Expansin-YoaJ
- BG616_09565 (OEI74443.1): hypothetical protein
- BG616_09570 (OEI74444.1): hypothetical protein
- BG616_09575 (OEI74445.1): hypothetical protein
- BG616_09580 (OEI74446.1): oxalate decarboxylase
- BG616_09585 (OEI74447.1): DUF4944 domain-containing protein
- BG616_09590 (OEI74448.1): GNAT family N-acetyltransferase
- BG616_09595 (OEI74449.1): hypothetical protein
- BG616_09600 (OEI74450.1): hypothetical protein
- BG616_09605 (OEI74451.1): hypothetical protein
- BG616_09610 (OEI74452.1): hypothetical protein
- BG616_09615 (OEI74453.1): transcriptional regulator
- BG616_09620 (OEI74454.1): hypothetical protein
- BG616_09625 (OEI74455.1): LysR family transcriptional regulator. predicted role: regulatory
- BG616_09630 (OEI74456.1): hypothetical protein. predicted role: transport
- BG616_09635 (OEI74457.1): hypothetical protein
- BG616_09640 (OEI74458.1): hypothetical protein
- BG616_09645: hypothetical protein
- BG616_09650 (OEI74459.1): hypothetical protein
- BG616_09655 (OEI74460.1): phosphoenolpyruvate synthase. predicted role: biosynthetic, additional; domains PPDK_N
- BG616_09660 (OEI74461.1): hypothetical protein
- BG616_09665 (OEI76627.1): amine oxidase
- BG616_09670 (OEI74462.1): peptidase G2
- BG616_09675 (OEI74463.1): 1,4-beta-xylanase
- BG616_09680 (OEI74464.1): sodium:proton antiporter
- BG616_09685 (OEI74465.1): hypothetical protein
- BG616_09690 (OEI74466.1): hypothetical protein
- BG616_09695 (OEI74467.1): hypothetical protein
- BG616_09700 (OEI74468.1): stress response protein
- BG616_09705 (OEI74469.1): hypothetical protein. predicted role: biosynthetic, additional; domains darobactin_precursor
- BG616_09710: hypothetical protein
- BG616_09715 (OEI74470.1): hypothetical protein
- BG616_09720 (OEI74471.1): hypothetical protein
- BG616_09725 (OEI74472.1): hypothetical protein
- BG616_09730 (OEI74473.1): ABC transporter ATP-binding protein. predicted role: transport
- BG616_09735 (OEI74474.1): hypothetical protein
- BG616_09740 (OEI74475.1): hypothetical protein
- BG616_09745 (OEI74476.1): hypothetical protein
- BG616_09750 (OEI74477.1): oxidoreductase. predicted role: biosynthetic, additional; domain order PKS_KR
- BG616_09755 (OEI74478.1): transcriptional regulator. predicted role: regulatory
- BG616_09760: hypothetical protein
- BG616_09765 (OEI74479.1): tRNA-binding protein
- BG616_09770 (OEI74480.1): AraC family transcriptional regulator. predicted role: regulatory
- BG616_09775 (OEI74481.1): GNAT family N-acetyltransferase
- BG616_09780: transcriptional regulator
- BG616_09785 (OEI74482.1): hypothetical protein. predicted role: biosynthetic, additional
- BG616_09790 (OEI74483.1): transcriptional regulator
- BG616_09795 (OEI74484.1): transcriptional regulator
- BG616_09800 (OEI74485.1): kinase
- BG616_09805 (OEI74486.1): transcriptional regulator. predicted role: regulatory
- BG616_09810 (OEI74487.1): hypothetical protein
- BG616_09815 (OEI74488.1): hypothetical protein
- BG616_09820 (OEI74489.1): hypothetical protein
- BG616_09825 (OEI74490.1): hypothetical protein
- BG616_09830: peptidase S66
- BG616_09835 (OEI74491.1): fatty acid desaturase
- BG616_09840 (OEI74492.1): histidine kinase. predicted role: regulatory
- BG616_09845 (OEI74493.1): DNA-binding response regulator. predicted role: regulatory
- BG616_09850 (OEI74494.1): peptidoglycan-binding protein
- BG616_09855 (OEI74495.1): ATP-dependent DNA helicase RecQ. predicted role: other
- BG616_09865: hypothetical protein
- BG616_09870 (OEI74496.1): FMN-dependent NADH-azoreductase
- BG616_09875 (OEI74497.1): general stress protein
- BG616_09880 (OEI74498.1): hypothetical protein
- BG616_09885 (OEI74499.1): hypothetical protein
- BG616_09890 (OEI74500.1): hypothetical protein
- BG616_09895 (OEI74501.1): hypothetical protein
- BG616_09900 (OEI74502.1): hypothetical protein
- BG616_09905 (OEI74503.1): hypothetical protein
- BG616_09910 (OEI74504.1): hypothetical protein
- BG616_09915 (OEI74505.1): betaine-aldehyde dehydrogenase. predicted role: biosynthetic, additional; domains Aldedh
- BG616_09920 (OEI74506.1): squalene--hopene cyclase. predicted role: biosynthetic; domains terpene_cyclase
- BG616_09925 (OEI74507.1): superoxide dismutase
- BG616_09930 (OEI74508.1): hypothetical protein
- BG616_09935 (OEI74509.1): sodium transporter
- BG616_09940 (OEI74510.1): dihydrolipoamide succinyltransferase
- BG616_09945 (OEI74511.1): 2-oxoglutarate dehydrogenase E1 component
- BG616_09950 (OEI74512.1): hypothetical protein
- BG616_09955 (OEI74513.1): hypothetical protein
- BG616_09960 (OEI74514.1): superoxide dismutase
- BG616_09965 (OEI74515.1): D-gamma-glutamyl-meso-diaminopimelic acid endopeptidase
- BG616_09970: glycosyl transferase family 1. predicted role: biosynthetic, additional
- BG616_09975 (OEI74516.1): hypothetical protein
- BG616_09980 (OEI74517.1): MATE family efflux transporter. predicted role: transport
- BG616_09985 (OEI74518.1): RsbT co-antagonist protein RsbRB
- BG616_09990 (OEI74519.1): bacillithiol biosynthesis deacetylase BshB2. predicted role: biosynthetic, additional; domains PIG-L
- BG616_09995 (OEI74520.1): hypothetical protein
- BG616_10000 (OEI74521.1): hypothetical protein
- BG616_10005 (OEI74522.1): transporter. predicted role: transport
- BG616_10010 (OEI74523.1): spore gernimation protein GerT
- BG616_10015 (OEI74524.1): hypothetical protein
- BG616_10020 (OEI74525.1): hypothetical protein
- BG616_10025 (OEI74526.1): tautomerase
- BG616_10030 (OEI74527.1): HxlR family transcriptional regulator. predicted role: regulatory
- BG616_10035 (OEI74528.1): NAD(P)H nitroreductase. predicted role: biosynthetic, additional; domains PF00881
- BG616_10040 (OEI74529.1): carboxylesterase
- BG616_10045 (OEI74530.1): ring-cleaving dioxygenase
- BG616_10050 (OEI74531.1): hypothetical protein
- BG616_10055 (OEI74532.1): symporter
- BG616_10060 (OEI74533.1): peptidase S41. predicted role: biosynthetic, additional; domains Peptidase_S41
- BG616_10065 (OEI74534.1): SAM-dependent methyltransferase. predicted role: biosynthetic, additional
- BG616_10070 (OEI74535.1): hypothetical protein
- BG616_10075 (OEI74536.1): peptidase M15
- BG616_10080 (OEI74537.1): purine-nucleoside phosphorylase
- BG616_10085 (OEI74538.1): hypothetical protein
- BG616_10090 (OEI74539.1): hypothetical protein
- BG616_10095 (OEI74540.1): phosphatase PAP2 family protein
- BG616_10100 (OEI74541.1): YozD family protein
- BG616_10105 (OEI74542.1): hypothetical protein
- BG616_10110 (OEI74543.1): hypothetical protein
- BG616_10115 (OEI74544.1): hypothetical protein
- BG616_10120 (OEI74545.1): hypothetical protein
- BG616_10125 (OEI74546.1): lysine 2,3-aminomutase
- BG616_10130 (OEI74547.1): putative beta-lysine N-acetyltransferase
- BG616_10135 (OEI74548.1): acetylornithine deacetylase. predicted role: biosynthetic, additional
- BG616_10140 (OEI74549.1): acyl CoA:acetate/3-ketoacid CoA transferase subunit beta
- BG616_10145 (OEI74550.1): acyl CoA:acetate/3-ketoacid CoA transferase subunit alpha
- BG616_10150 (OEI74551.1): hypothetical protein. predicted role: biosynthetic, additional; domain order Aminotran_3
- BG616_10155: hypothetical protein
- BG616_10160 (OEI76628.1): sporulation protein YjcZ
- BG616_10165 (OEI74552.1): GNAT family N-acetyltransferase
- BG616_10170 (OEI74553.1): hypothetical protein. predicted role: biosynthetic, additional; domains Glycos_transf_2
- BG616_10175 (OEI74554.1): protein CgeC
- BG616_10180 (OEI74555.1): protein CgeA
- BG616_10185 (OEI74556.1): hypothetical protein
- BG616_10190 (OEI74557.1): 3-phytase
- BG616_10195 (OEI74558.1): capsule biosynthesis protein CapD. predicted role: biosynthetic, additional; domain order NAD_binding_4
- BG616_10200 (OEI74559.1): peptide-methionine (R)-S-oxide reductase
- BG616_10205 (OEI74560.1): peptide-methionine (S)-S-oxide reductase
- BG616_10210 (OEI74561.1): MarR family transcriptional regulator. predicted role: regulatory
- BG616_10215 (OEI74562.1): MATE family efflux transporter. predicted role: transport
- BG616_10220 (OEI74563.1): hypothetical protein
- BG616_10225 (OEI74564.1): hypothetical protein
- BG616_10230 (OEI74565.1): hypothetical protein
- BG616_10235 (OEI76629.1): cytochrome c oxidase assembly protein
- BG616_10240: hypothetical protein
- BG616_10245 (OEI74566.1): hypothetical protein
- BG616_10250 (OEI74567.1): threonine dehydratase. predicted role: biosynthetic, additional; domains PALP
- BG616_10255 (OEI74568.1): AAA family ATPase. predicted role: regulatory
- BG616_10260 (OEI74569.1): hemolysin D
- BG616_10265 (OEI74570.1): hypothetical protein
- BG616_10270 (OEI74571.1): dihydrofolate reductase
- BG616_10275 (OEI74572.1): phosphatidylglycerophosphatase A
- BG616_10280 (OEI74573.1): hypothetical protein
- BG616_10285 (OEI74574.1): hypothetical protein
- BG616_10290 (OEI74575.1): hypothetical protein
- BG616_10295 (OEI74576.1): dihydroxy-acid dehydratase
- BG616_10300 (OEI74577.1): virulence factor
- BG616_10305 (OEI74578.1): hypothetical protein
- BG616_10310 (OEI74579.1): glutathione peroxidase
- BG616_10315 (OEI74580.1): homoserine O-succinyltransferase
- BG616_10320 (OEI74581.1): diglucosyl diacylglycerol synthase. predicted role: biosynthetic, additional; domains Glycos_transf_1
- BG616_10325 (OEI74582.1): cold-shock protein. predicted role: regulatory
- BG616_10330 (OEI74583.1): hypothetical protein
- BG616_10335 (OEI74584.1): hypothetical protein
- BG616_10340 (OEI74585.1): zinc-finger domain-containing protein
- BG616_10345 (OEI74586.1): hypothetical protein
- BG616_10350 (OEI74587.1): hypothetical protein
- rnhA (BG616_10355, OEI74588.1): ribonuclease HI
- BG616_10360 (OEI74589.1): small, acid-soluble spore protein L
- BG616_10365 (OEI74590.1): 5'-3' exonuclease
- BG616_10370 (OEI76630.1): hypothetical protein
- BG616_10375 (OEI74591.1): hypothetical protein
- BG616_10380 (OEI74592.1): hypothetical protein
- BG616_10385 (OEI74593.1): hypothetical protein. predicted role: biosynthetic, additional
- BG616_10390 (OEI74594.1): chalcone synthase. predicted role: biosynthetic; domains Chal_sti_synt_N
- BG616_10395 (OEI74595.1): xanthine permease
- BG616_10400 (OEI74596.1): xanthine phosphoribosyltransferase
- BG616_10405 (OEI74597.1): peptidase M32
- BG616_10410: 2-keto-3-deoxygluconate transporter
- BG616_10415 (OEI74598.1): 2-dehydro-3-deoxyphosphogluconate aldolase
- BG616_10420 (OEI74599.1): 2-dehydro-3-deoxygluconokinase. predicted role: biosynthetic, additional
- BG616_10425 (OEI74600.1): LacI family transcriptional regulator. predicted role: regulatory
- BG616_10430 (OEI74601.1): 5-dehydro-4-deoxy-D-glucuronate isomerase
- BG616_10435 (OEI74602.1): 2-deoxy-D-gluconate 3-dehydrogenase. predicted role: biosynthetic, additional; domain order PKS_KR
- BG616_10440 (OEI74603.1): ATP-dependent helicase
- BG616_10445 (OEI76631.1): hypothetical protein
- BG616_10450 (OEI74604.1): RNA methyltransferase
- BG616_10460 (OEI74605.1): cell division protein DivIVA
- BG616_10465 (OEI74606.1): hypothetical protein
- BG616_10470 (OEI74607.1): spore coat protein
- BG616_10475 (OEI74608.1): hypothetical protein
- BG616_10480 (OEI74609.1): hypothetical protein
- BG616_10485 (OEI74610.1): ATP-dependent helicase. predicted role: other
- BG616_10490 (OEI76632.1): PTS glucose transporter subunit IIA
- BG616_10495 (OEI74611.1): hypothetical protein
- BG616_10500 (OEI74612.1): hypothetical protein
- BG616_10505 (OEI74613.1): hypothetical protein
- BG616_10510 (OEI74614.1): hypothetical protein